Regulator: NOS3 (nitric oxide synthase 3)
Species: Homo sapiens
Database: CollecTRI2
Regulator class: other regulator or complex
Content: signed links from curated resources and from text mining of abstracts (ExTRI2); counts in brackets are statements of an increase or a decrease

Activated targets (2):
- HEY1 (hes related family bHLH transcription factor with YRPW motif 1): GOA; PMID 23583836
- SOX9 (SRY-box transcription factor 9): GOA
